Glyoxylate Metabolism in Escherichia coli ATCC 8739
Subsystem of iEcolC_1368, a genome-scale metabolic model of Escherichia coli ATCC 8739. It holds 4 reactions and 4 genes.

reaction | equation | compartment | EC | gene rule | PMID
GLXCL: Glyoxalate carboligase | 2 Glyoxylate + H+ -> 2-Hydroxy-3-oxopropanoate + CO2 | cytosol | 4.1.1.47 | EcolC_3115 | -
GLYCK: Glycerate kinase | ATP + (R)-Glycerate -> 3-Phospho-D-glycerate + ADP + H+ | cytosol | 2.7.1.31 | EcolC_3109 | -
GLYCLTDx: Glycolate dehydrogenase (NAD) | Glyoxylate + H+ + NADH -> Glycolate + NAD+ | cytosol | 1.1.1.79, 1.1.1.26, 1.1.1.29 | EcolC_0163 or EcolC_2566 | -
GLYCLTDy: Glycolate dehydrogenase (NADP) | Glyoxylate + H+ + NADPH -> Glycolate + NADP+ | cytosol | 1.1.1.79 | EcolC_2566 or EcolC_0163 | -

Genes: EcolC_3115, EcolC_3109, EcolC_0163, EcolC_2566